Glycerophospholipid metabolism in Shewanella putrefaciens (strain CN-32 / ATCC BAA-453)

Class: Membrane lipid metabolism

Member: Glycerol-3-phosphate dehydrogenase [NAD(P)+], gene gpsA (Sputcn32_0043), UniProt A4Y1E6, EC 1.1.1.94
  dihydroxyacetone phosphate + NADH + H(+) => sn-glycerol 3-phosphate + NAD(+) [RHEA:11092]
  dihydroxyacetone phosphate + NADPH + H(+) => sn-glycerol 3-phosphate + NADP(+) [RHEA:11096]
  Location: Cytoplasm
  Function: Catalyzes the reduction of the glycolytic intermediate dihydroxyacetone phosphate (DHAP) to sn-glycerol 3-phosphate (G3P), the key precursor for phospholipid synthesis.
  Evidence for the pathway: by sequence model
